levopimaric acid biosynthesis

Source: MetaCyc pathway diagram

Identifier: PWY-5412

Processes:
1. GGPP => (+)-copalyl diphosphate
   catalysed by: levopimaradiene/abietadiene synthase; abietadiene synthase; (13E)-labda-7,13-dien-15-ol synthase [multifunctional]; multiradiene synthase / ent-copalyl diphosphate synthase; copalyl diphosphate synthase; chloroplastic isopimara-7,15-diene synthase [plastid]
2. (+)-copalyl diphosphate => levopimaradiene + diphosphate
   catalysed by: levopimaradiene/abietadiene synthase
3. H+ + levopimaradiene + O2 + NADPH => levopimaradienol + NADP+ + H2O
4. H+ + levopimaradienol + O2 + NADPH => levopiramadiene-diol + H2O + NADP+
   catalysed by: PtAO
5. levopiramadiene-diol => H2O + levopimaradienal
6. O2 + NADPH + levopimaradienal => levopimaric acid + NADP+ + H2O
